MNXR199943: reaction in the MetaNetX namespace

Reaction: diphosphate + (L-2,3-diaminopropanoatel)adenylate = 2 H(+) + ATP + (S)-2,3-diaminopropanoate
Mass and charge balanced.
Compounds:
- diphosphate (MNXM11; chebi:33019), HO7P2, charge -3, SMILES [H]OP(=O)([O-])OP(=O)([O-])[O-]
- (L-2,3-diaminopropanoatel)adenylate (MNXM1559844; metacycM:CPD-25890), C13H21N7O8P, charge 1, SMILES NC1=C2N=CN([C@@H]3O[C@H](COP(=O)([O-])OC(=O)[C@@H]([NH3+])C[NH3+])[C@@H](O)[C@H]3O)C2=NC=N1
- H(+) (MNXM1; mnx:PROTON), H, charge 1, SMILES [H+]
- ATP (MNXM3; chebi:30616), C10H12N5O13P3, charge -4, SMILES NC1=NC=NC2=C1N=CN2[C@@H]1O[C@H](COP(=O)([O-])OP(=O)([O-])OP(=O)([O-])[O-])[C@@H](O)[C@H]1O
- (S)-2,3-diaminopropanoate (MNXM741396; chebi:57721), C3H8N2O2, charge 0, SMILES N[C@@H](C[NH3+])C(=O)[O-]

The same reaction in each source database:
- MetaCyc RXN-23285: L-2,3-diaminopropanoate + ATP + H+ => (L-2,3-diaminopropanoatel)adenylate + diphosphate
